Organism: Xanthomonas campestris pv. campestris str. 8004
Source: CollecTF

Targets (1):
- XC_2736: site GTTGAATACAAAACCAGTCATCCAAC at NC_007086.1:3287516-3287541, EMSA, GUS reporter gene assay, In-vitro transcription, Visual sequence inspection, PMID 21615202

Regulon: HpaR1 regulon
Regulator gene: Q8PAI3
